EC 4.2.1.32: L(+)-tartrate dehydratase

Class: Lyases (EC 4.-.-.-) > Carbon-oxygen lyases (EC 4.2.-.-) > Hydro-lyases (EC 4.2.1.-)
Reaction catalysed:
- (2R,3R)-tartrate = oxaloacetate + H2O
Rhea reactions: (2R,3R)-tartrate = oxaloacetate + H2O (RHEA:15413)
Comments:
- Exists in an inactive low-molecular form, which is converted into active enzyme in the presence of Fe(2+) and thiol (cf. EC 4.2.1.81).
Cofactors recorded on its proteins: iron-sulfur cluster (9)

Swiss-Prot proteins (18 in 9 organisms):
- Escherichia coli (strain K12): ttdA (P05847), ttdB (P0AC35)
- Escherichia coli (strain UTI89 / UPEC): ttdA (Q1R6S0), ttdB (Q1R6R9)
- Escherichia coli O157:H7: ttdA (Q8XBK7), ttdB (Q8XBK5)
- Escherichia coli O6:H1 (strain CFT073 / ATCC 700928 / UPEC): ttdA (Q8FDG8), ttdB (P0AC36)
- Escherichia coli O6:K15:H31 (strain 536 / UPEC): ttdA (Q0TD45), ttdB (Q0TD44)
- Methanocaldococcus jannaschii (strain ATCC 43067 / DSM 2661 / JAL-1 / JCM 10045 / NBRC 100440) (Methanococcus jannaschii): MJ1294 (Q58690), MJ0617 (Q58034)
- Shigella boydii serotype 4 (strain Sb227): ttdA (Q31WX3), ttdB (Q31WX2)
- Shigella flexneri: ttdA (Q83Q43), ttdB (P0AC37)
- Shigella sonnei (strain Ss046): ttdA (Q3YXI2), ttdB (Q3YXI1)
